Uroporphyrinogens
Homo sapiens, Comparative Toxicogenomics Database, MeSH D014577

Uroporphyrinogens metabolite results in decreased activity of protein:
- UROD (PMID 17360334)
